Reaction: NADH + (2E)-4-hydroxy-3-methylbut-2-enyl diphosphate + H(+) = dimethylallyl diphosphate + NAD(+) + H2O
Mass and charge balanced.
Compounds:
- NADH (MNXM10; chebi:57945), C21H27N7O14P2, charge -2, SMILES NC(=O)C1=CN([C@@H]2O[C@H](COP(=O)([O-])OP(=O)([O-])OC[C@H]3O[C@@H](N4C=NC5=C4N=CN=C5N)[C@H](O)[C@@H]3O)[C@@H](O)[C@H]2O)C=CC1
- (2E)-4-hydroxy-3-methylbut-2-enyl diphosphate (MNXM1370498; chebi:128753), C5H9O8P2, charge -3, SMILES C/C(=C\COP(=O)([O-])OP(=O)([O-])[O-])CO
- H(+) (MNXM1; mnx:PROTON), H, charge 1, SMILES [H+]
- dimethylallyl diphosphate (MNXM132; chebi:57623), C5H9O7P2, charge -3, SMILES CC(C)=CCOP(=O)([O-])OP(=O)([O-])[O-]
- NAD(+) (MNXM8; chebi:57540), C21H26N7O14P2, charge -1, SMILES NC(=O)C1=CC=C[N+]([C@@H]2O[C@H](COP(=O)([O-])OP(=O)([O-])OC[C@H]3O[C@@H](N4C=NC5=C4N=CN=C5N)[C@H](O)[C@@H]3O)[C@@H](O)[C@H]2O)=C1
- H2O (WATER; mnx:WATER), H2O, charge 0, SMILES [H]O[H]

The same reaction in each source database:
- ModelSEED: NADH + H+ + 1-Hydroxy-2-methyl-2-butenyl 4-diphosphate = H2O + NAD + DMAPP
- ModelSEED: H2O + NAD + DMAPP = NADH + H+ + 1-Hydroxy-2-methyl-2-butenyl 4-diphosphate

Names: R08210; (E)-4-hydroxy-3-methylbut-2-en-1-yl diphosphate reductase; 1-hydroxy-2-methyl-2-(E)-butenyl 4-diphosphate reductase (dmpp); 1-hydroxy-2-methyl-2--E-butenyl4-diphosphatereductase(dmpp); 4-hydroxy-3-methylbut-2-enyl diphosphate reductase; HMBPP reductase; IspH; LytB; LytB/IspH; isopentenyl-diphosphate:NAD(P)+ oxidoreductase; isopentenyl-diphosphate:NADP+ oxidoreductase; RXN0-884.d.metaexp.NAD_NADH
EC numbers: 1.17.1.2 (Transferred entry: 1.17.7.4)
Source identifiers: ModelSEED rxn08352, ModelSEED rxn26481
MetaNetX MNXR198946
